# Ncoa3, nuclear receptor coactivator 3 (Mus musculus)

Lipid-related gene in the LIPID MAPS Proteome Database (LMP004388). Gene ID 17979. UniProt Q05BA5.

Synonyms: 2010305B15Rik; AW321064; Actr; Aib1; KAT13B; Rac3; Src3; Tram-1; Tram1; bHLHe42; p/Cip; pCip
Map Location: 2 2 H2-H4
GO function: chromatin binding (IDA); histone acetyltransferase activity (IEA); ligand-dependent nuclear receptor transcription coactivator activity (IEA); signal transducer activity (IEA)
GO process: developmental growth (IMP); labyrinthine layer morphogenesis (IGI); mammary gland branching involved in thelarche (IMP); multicellular organism growth (IMP); positive regulation of keratinocyte differentiation (IEA); positive regulation of transcription from RNA polymerase II promoter (IEA); vagina development (IMP)
GO component: cytoplasm (IEA); nucleus (IDA)
Domains: Domain of unknown function DUF1518; Nuclear receptor coactivator; Nuclear receptor coactivator 3; Nuclear receptor coactivator, interlocking; Nuclear receptor coactivator, Ncoa-type, interlocking; Nuclear receptor coactivator Src-1; PAS domain; PAS_fold; RmlC-like jelly roll fold; Steroid receptor coactivator